MNXR190840: D-carnitine transport via diffusion (extracellular to periplasm)

Reaction: D-Carnitine (MNXM1102523) [side 1] = D-Carnitine (MNXM1102523) [side 2]
Mass and charge balanced. Transport between compartments.
Compounds:
- D-Carnitine (MNXM1102523; biggM:crn__D)

The same reaction in each source database:
- BiGG CRNDtex (D-carnitine transport via diffusion (extracellular to periplasm)): D-Carnitine [periplasm] = D-Carnitine [extracellular]
- BiGG EX_crn__D_e (D-carnitine exchange): D-Carnitine [model boundary] = D-Carnitine [extracellular]
